Biosynthetic pathways affected in bp-9 seedlings
The knotted1-like homeobox gene BREVIPEDICELLUS  regulates cell differentiation by modulating metabolic pathways. Giovanni Mele, et al. Genes Dev. 2003 Sep 1;17(17):2088-2093. PMC196451, F1

Biosynthetic pathways affected in bp-9 seedlings. Genes up-regulated in bp-9 are boxed in shades of green; genes down-regulated in bp-9 are boxed in red. Genes not affected or absent in the oligonucleotide array are boxed in white. The arrows indicate the direction of the enzymatic reaction identified by EC number. The genes At-ASN1, GDH2, CYP710A2, and TRYT belong to other pathways but share common substrates with the lignin pathway. Complete names for the genes differentially expressed are reported in and Supplementary Table 1.
